morphinone
Homo sapiens, Comparative Toxicogenomics Database, MeSH C036083

Morphinone results in increased activity of protein:
- CASP3 (PMID 17094451)

Effects on cell and tissue processes:
- 3-methyladenine affects the reaction [morphinone results in increased cell death] (PMID 17094451)
- morphinone results in increased cell death, in HL-60 Cells (PMID 17094451)
- morphinone results in increased cell death, in HeLa Cells (PMID 17094451)
- morphinone results in increased cell death, in Mouth, Cell Line, Tumor (PMID 17094451)
